Target: LRFN1
Organism: Homo sapiens
Identifier: Q9P244
Protein name: Leucine-rich repeat and fibronectin type III domain-containing protein 1

Regulation collected from pathway and interaction resources:
1. DLG4 (MAGUK scaffold protein DLG4) activates LRFN1 [HPRD, SIGNOR; PMID 16828986, 21736948]
2. ATM (Serine-protein kinase ATM) acts on LRFN1 [SPIKE; PMID 17525332]
3. PTPRD (Receptor-type tyrosine-protein phosphatase delta) acts on LRFN1 [Cellinker, Wojtowicz2020; PMID 32822567]
4. PTPRF (Receptor-type tyrosine-protein phosphatase F) acts on LRFN1 [Cellinker, Wojtowicz2020; PMID 32822567]
5. PTPRS (Receptor-type tyrosine-protein phosphatase S) acts on LRFN1 [Cellinker, Wojtowicz2020; PMID 32822567]
6. Binding partners, no direction known: RGS2 [Lit-BM-17, SPIKE; PMID 16169070, 21900206, 17145710]

Intercellular roles and location: adhesion, cell adhesion, cell surface, ligand, plasma membrane, plasma membrane transmembrane, transmembrane, transmembrane predicted